Regulon: LSEI_0081 regulon
Organism: Lactobacillus rhamnosus GG
Source: RegPrecise 3
Regulator type: Transcription factor
Regulation mode: repressor
Size: 2 genes in 2 operons
Method: comparative genomics reconstruction; positions are relative to the first gene's start codon
Biological process: Transport
Regulator family: TetR
Regulator locus tag: LGG_00105
Regulog: LSEI_0081 - Lactobacillaceae

Regulated operons:
Operon LSEI_0081
  Site: GACACATGTGTGAC at -118 (score 5.4)
  LSEI_0081 (LGG_00105): Predicted transcriptional regulator, TetR family
Operon LSEI_0080
  Site: GTCACACATGTGTC at -53 (score 5.4)
  LSEI_0080 (LGG_00104): Predicted permease, MSF family
